MNXR106396: NADPH:hydrogen-peroxide oxidoreductase

Reaction: H(+) + H2O2 + NADPH = NADP(+) + 2 H2O
Mass and charge balanced.
Compounds:
- H(+) (MNXM1; mnx:PROTON), H, charge 1, SMILES [H+]
- H2O2 (MNXM732620; chebi:16240), H2O2, charge 0, SMILES [H]OO[H]
- NADPH (MNXM738702; chebi:57783), C21H26N7O17P3, charge -4, SMILES NC(=O)C1=CN([C@@H]2O[C@H](COP(=O)([O-])OP(=O)([O-])OC[C@H]3O[C@@H](N4C=NC5=C4N=CN=C5N)[C@H](OP(=O)([O-])[O-])[C@@H]3O)[C@@H](O)[C@H]2O)C=CC1
- NADP(+) (MNXM5; chebi:58349), C21H25N7O17P3, charge -3, SMILES NC(=O)C1=CC=C[N+]([C@@H]2O[C@H](COP(=O)([O-])OP(=O)([O-])OC[C@H]3O[C@@H](N4C=NC5=C4N=CN=C5N)[C@H](OP(=O)([O-])[O-])[C@@H]3O)[C@@H](O)[C@H]2O)=C1
- H2O (WATER; mnx:WATER), H2O, charge 0, SMILES [H]O[H]
EC numbers: 1.11.1.1 (NADH peroxidase); 1.11.1.2 (NADPH peroxidase)

The same reaction in each source database:
- KEGG R00113 (NADPH:hydrogen-peroxide oxidoreductase): Hydrogen peroxide + NADPH + H+ <=> NADP+ + 2 H2O
- MetaCyc NADPH-PEROXIDASE-RXN: H+ + hydrogen peroxide + NADPH => 2 H2O + NADP+
- Rhea 15173: H2O2 + NADPH + H(+) = NADP(+) + 2 H2O
- SABIO-RK 10955: H+ + NADPH + H2O2 = 2 H2O + NADP+
- ModelSEED rxn00084 (NADPH:hydrogen-peroxide oxidoreductase; NADP peroxidase; NADPH peroxidase; NADPH2 peroxidase; R00113; TPN peroxidase; TPNH peroxidase; nicotinamide adenine dinucleotide phosphate peroxidase; triphosphopyridine nucleotide peroxidase): NADPH + H2O2 + H+ = 2 H2O + NADP
- ModelSEED rxn32993 (NADPH peroxidase; NADP peroxidase; NADPH2 peroxidase; NADPH:hydrogen-peroxide oxidoreductase; TPN peroxidase; TPNH peroxidase; nicotinamide adenine dinucleotide phosphate peroxidase; rxn474_v; triphosphopyridine nucleotide peroxidase): NADPH + H2O2 + H+ = 2 H2O + NADP
